Relations of Homo sapiens OR5D16 in Comparative Toxicogenomics Database, through Pathway Commons

OR5D16 is affected by 2-palmitoylglycerol [PMID 37199045]; benzo[a]pyrene [PMID 27901495]; bisphenol A [PMID 31601247]; valproic acid [PMID 29154799].